pentadecanoyl-CoA + 1-(9Z-octadecenoyl)-sn-glycero-3-phosphate = 1-(9Z)-octadecenoyl-2-pentadecanoyl-sn-glycero-3-phosphate + CoA
Rhea reaction RHEA:37175

Left side:
- pentadecanoyl-CoA [pentadecanoyl-CoA(4−)]: CHEBI:74309; formula C36H60N7O17P3S, charge -4; SMILES CCCCCCCCCCCCCCC(=O)SCCNC(=O)CCNC(=O)[C@H](O)C(C)(C)COP(=O)([O-])OP(=O)([O-])OC[C@H]1O[C@@H](n2cnc3c(N)ncnc32)[C@H](O)[C@@H]1OP(=O)([O-])[O-]
- 1-(9Z-octadecenoyl)-sn-glycero-3-phosphate [1-oleoyl-sn-glycero-3-phosphate(2−)]: CHEBI:74544; formula C21H39O7P, charge -2; SMILES CCCCCCCC/C=C\CCCCCCCC(=O)OC[C@@H](O)COP(=O)([O-])[O-]
Right side:
- 1-(9Z)-octadecenoyl-2-pentadecanoyl-sn-glycero-3-phosphate [1-oleoyl-2-pentadecanoyl-sn-glycero-3-phosphate(2−)]: CHEBI:74578; formula C36H67O8P, charge -2; SMILES CCCCCCCC/C=C\CCCCCCCC(=O)OC[C@H](COP(=O)([O-])[O-])OC(=O)CCCCCCCCCCCCCC
- CoA [coenzyme A(4−)]: CHEBI:57287; formula C21H32N7O16P3S, charge -4; SMILES CC(C)(COP(=O)([O-])OP(=O)([O-])OC[C@H]1O[C@@H](n2cnc3c(N)ncnc32)[C@H](O)[C@@H]1OP(=O)([O-])[O-])[C@@H](O)C(=O)NCCC(=O)NCCS
Reaction SMILES (left to right): CCCCCCCCCCCCCCC(=O)SCCNC(=O)CCNC(=O)[C@H](O)C(C)(C)COP(=O)([O-])OP(=O)([O-])OC[C@H]1O[C@@H](N2C=NC3=C2N=CN=C3N)[C@H](O)[C@@H]1OP(=O)([O-])[O-].CCCCCCCC/C=C\CCCCCCCC(=O)OC[C@@H](O)COP(=O)([O-])[O-]>>CCCCCCCC/C=C\CCCCCCCC(=O)OC[C@H](COP(=O)([O-])[O-])OC(=O)CCCCCCCCCCCCCC.CC(C)(COP(=O)([O-])OP(=O)([O-])OC[C@H]1O[C@@H](N2C=NC3=C2N=CN=C3N)[C@H](O)[C@@H]1OP(=O)([O-])[O-])[C@@H](O)C(=O)NCCC(=O)NCCS
Status: approved, chemically balanced.
Gene Ontology function: GO:0003841 1-acylglycerol-3-phosphate O-acyltransferase activity
Specific form of: a 1-acyl-sn-glycero-3-phosphate + an acyl-CoA = a 1,2-diacyl-sn-glycero-3-phosphate + CoA (RHEA:19709)

Enzymes curated in Swiss-Prot (15 proteins, 7 organisms):
- Homo sapiens (Human): AGPAT2, 1-acyl-sn-glycerol-3-phosphate acyltransferase beta (O15120; physiological direction left-to-right; experimental; PMID:21873652); LPCAT2, Lysophosphatidylcholine acyltransferase 2 (Q7L5N7; physiological direction left-to-right; experimental; PMID:20363836); AGPAT1, 1-acyl-sn-glycerol-3-phosphate acyltransferase alpha (Q99943; physiological direction left-to-right; experimental; PMID:21873652); AGPAT3, 1-acyl-sn-glycerol-3-phosphate acyltransferase gamma (Q9NRZ7; physiological direction left-to-right; experimental; PMID:21173190); AGPAT5, 1-acyl-sn-glycerol-3-phosphate acyltransferase epsilon (Q9NUQ2; physiological direction left-to-right; experimental; PMID:21173190)
- Bos taurus (Bovine): AGPAT1, 1-acyl-sn-glycerol-3-phosphate acyltransferase alpha (Q95JH2; physiological direction left-to-right; by similarity)
- Danio rerio (Zebrafish) (Brachydanio rerio): lpcat2, Lysophosphatidylcholine acyltransferase 2 (Q502J0; physiological direction left-to-right; by similarity)
- Mus musculus (Mouse): Agpat1, 1-acyl-sn-glycerol-3-phosphate acyltransferase alpha (O35083; physiological direction left-to-right; by similarity); Lpcat2, Lysophosphatidylcholine acyltransferase 2 (Q8BYI6; physiological direction left-to-right; by similarity); Agpat2, 1-acyl-sn-glycerol-3-phosphate acyltransferase beta (Q8K3K7; physiological direction left-to-right; by similarity); Agpat5, 1-acyl-sn-glycerol-3-phosphate acyltransferase epsilon (Q9D1E8; physiological direction left-to-right; by similarity); Agpat3, 1-acyl-sn-glycerol-3-phosphate acyltransferase gamma (Q9D517; physiological direction left-to-right; by similarity)
- Ovis aries (Sheep): AGPAT1, 1-acyl-sn-glycerol-3-phosphate acyltransferase alpha (Q95JH0; physiological direction left-to-right; by similarity)
- Pongo abelii (Sumatran orangutan) (Pongo pygmaeus abelii): AGPAT3, 1-acyl-sn-glycerol-3-phosphate acyltransferase gamma (Q5RA57; physiological direction left-to-right; by similarity)
- Rattus norvegicus (Rat): Lpcat2, Lysophosphatidylcholine acyltransferase 2 (P0C1Q3; physiological direction left-to-right; by similarity)

Literature: PMID:21173190, PMID:21873652, PMID:20363836
